Differential Pathway Expression of Antigen Processing and Presentation
PMC10288531

Automatic matches of the figure's words to Homo sapiens gene names (unchecked): CANX, TNF, IFNG, CUTA, CALR, B2M, TAPBP, CTSB, CD4
